# Spermidine/putrescine transport system permease protein potB (potB, b1125, UniProt P0AFK4)

Organism: Escherichia coli K-12 MG1655
Location: Cell inner membrane; Multi-pass membrane protein
General function: Involved in transporter activity
Specific function: Required for the activity of the bacterial periplasmic transport system of putrescine and spermidine

## Metabolites
Adenosine triphosphate; ADP; Hydrogen ion; Phosphate; Putrescine; Spermidine; Water

## Gene Ontology
Component: cell part; membrane
Function: transporter activity
Process: establishment of localization; transport

## References
PMID 9278503, PMID 15919996, PMID 1939142, PMID 16738553, PMID 8905232